MNXR163911: reaction in the MetaNetX namespace

Reaction: H(+) (MNXM1) + a (4S)- 2,3-dehydroflavan-3,4-diol (MNXM743802) = an anthocyanidin with a 3-hydroxy group (MNXM730263) + H2O (WATER)
Mass and charge balanced.

The same reaction in each source database:
- MetaCyc RXN-18349: a (4S)- 2,3-dehydroflavan-3,4-diol + H+ => an anthocyanidin with a 3-hydroxy group + H2O
